The reaction pathway leading to magnetite (Fe3O4) nanoparticles (NPs)
Modular reactor for in situ X-ray scattering, spectroscopy and ATR-IR studies of solvothermal nanoparticle synthesis. Sani Y. Harouna-Mayer, et al. J Synchrotron Radiat. 2026 Jan 01;33(Pt 1). PMC12809455, F7

Schematic overview of the reaction pathway leading to magnetite (Fe3O4) nanoparticles (NPs). The mechanism is elucidated using a combination of in situ techniques made possible by the versatile reactor setup. ATR-IR spectroscopy monitors the evolution of organic species throughout the reaction. XAS and PDF analyses reveal the conversion of the initial iron(III) acetyl­acetonate complex to the intermediate ferric acetate complex, followed by the formation of the magnetite phase. PXRD measurements track the emergence of the magnetite crystal structure and NP growth
